Organism: Thermus thermophilus (strain ATCC BAA-163 / DSM 7039 / HB27)

Member: Phosphatidylglycerol--prolipoprotein diacylglyceryl transferase, gene lgt (TT_C0016), UniProt Q72LP2, EC 2.5.1.145
  L-cysteinyl-[prolipoprotein] + a 1,2-diacyl-sn-glycero-3-phospho-(1'-sn-glycerol) = an S-1,2-diacyl-sn-glyceryl-L-cysteinyl-[prolipoprotein] + sn-glycerol 1-phosphate + H(+) [RHEA:56712]
  Location: Cell inner membrane; Multi-pass membrane protein
  Function: Catalyzes the transfer of the diacylglyceryl group from phosphatidylglycerol to the sulfhydryl group of the N-terminal cysteine of a prolipoprotein, the first step in the formation of mature lipoproteins.
  Evidence for the pathway: by sequence model

Pathway: lipoprotein biosynthesis (diacylglyceryl transfer) (protein modification) in Thermus thermophilus (strain ATCC BAA-163 / DSM 7039 / HB27).
